Possible Homo sapiens genes, matched automatically to the figure's text: GINS2, CCND1, CDK4
Possible Mus musculus genes, matched automatically to the figure's text: ras, Gins2, Ccnd1, Cdk4

Caption: GINS2 interference induces apoptosis and cell cycle arrest. GINS2 silencing induces DNA damage and inhibits the activation of MAPK/ERK signaling pathway, then influences cell proliferation, cell apoptosis and cell cycle of pancreatic cancer cell lines.
Paper: GINS2 affects cell viability, cell apoptosis, and cell cycle progression of pancreatic cancer cells via MAPK/ERK pathway. Miao Zhang, et al. J Cancer. 2020;11(16):4662-4670. PMC7330693, F8
Pathway figure: GINS2 interference induces apoptosis and cell cycle arrest
